Organism: Arabidopsis thaliana
Source: PlantGSEA

Genes (219):
AAE7, ABCG30, ABCI20, ABCI21, ACS8, ADR1, AGC2-1, ALP, ANNAT4, ARL, ARO3, AT1G02810, AT1G07135, AT1G09480, AT1G16850, AT1G18740, AT1G19210, AT1G19380, AT1G22750, AT1G24140, AT1G24530, AT1G25400, AT1G27480, AT1G55550, AT1G56660,
AT1G57770, AT1G61890, AT1G62780, AT1G63190, AT1G68620, AT1G69760, AT1G72100, AT1G76600, AT1G77640, AT1G78850, AT1G78990, AT1G80130, AT1G80850, AT2G02870, AT2G03300, AT2G05160, AT2G15020, AT2G22880, AT2G25460, AT2G25890, AT2G27080, AT2G27660, AT2G28780, AT2G29670, AT2G34330,
AT2G34990, AT2G35290, AT2G36220, AT2G37530, AT2G39650, AT2G41640, AT2G41670, AT2G43590, AT3G01350, AT3G01830, AT3G02840, AT3G04140, AT3G06160, AT3G09010, AT3G13600, AT3G15670, AT3G17130, AT3G46080, AT3G50800, AT3G50850, AT3G52740, AT3G55240, AT3G56880, AT3G61680, AT3G62260,
AT4G01610, AT4G13010, AT4G27250, AT4G27280, AT4G29780, AT4G32190, AT4G32800, AT4G33920, AT4G34150, AT4G35030, AT4G37230, AT5G01300, AT5G02280, AT5G15510, AT5G17760, AT5G41170, AT5G45630, AT5G45850, AT5G47590, AT5G49280, AT5G51190, AT5G52020, AT5G53310, AT5G55220, AT5G55620,
AT5G57510, AT5G59930, AT5G64550, AT5G65260, AT5G65300, AT5G66650, ATGA2OX1, ATPMEPCRD, BBX28, BBX31, BLH6, BME3, BPEp, bZIP58, CBF1, CHI, CHIL, CIPK20, CK1, CML38, CMPG1, CMPG2, COL9, CPK28, CRA1,
CXE20, CYCP3;2, CYP707A3, CYP78A6, CYP94B3, CYS2, DFL1, DFR, DIP2, DREB26, DREB2A, DSPTP1, ERF-1, ERF8, EXO, F3H, FBS1, FLS1, FRB1, FUM2, GEA6, GLYI4, GPX7, HBP1, HSFA1E,
HSFA6B, HSFB2A, HVA22B, ICL, INVH, J11, JAZ1, JAZ5, KCS12, LDOX, LEA18, LECRKA4.2, LOX3, LYK5, MAM1, MAPKKK14, MAPKKK17, MKK9, MPC, MYB12, MYB51, MYB59, MYB74, NAC080, NCED3,
NCED9, NPR3, NRT1.5, NUDT21, NUDT4, OPCL1, PAO1, PAR1, PGAZAT, PLP1, PMEPCRF, PMT6, POR C, PUB19, PUB23, RAV2, RD20, RDUF2, RGL2, RHL41, RHS19, RRTF1, RSH2, SCAR4, SEX1,
SQP2, SRC2, SRO5, SYP122, SZF1, TBL10, TCH3, THIC, tny, TPPI, TRFL3, TT4, TT5, TT7, UCP5, WRKY48, XT1, YUC5, ZAT11

Gene set: HY5_CONFIRMED
Confirmed target genes of transcription factor: HY5
Collection: other
